SNX15 (sorting nexin 15)
Signalling relations curated in SPIKE. Organism: Homo sapiens.

Interacts with: RABAC1 (IP) [PMID 16189514]; SARAF (Y2H) [PMID 16169070, 17145710]